Organism: Homo sapiens
EC: 5.4.99.7

Function:
Catalyzes the cyclization of (S)-2,3 oxidosqualene to lanosterol, a reaction that forms the sterol nucleus.

Reactions catalysed:
(S)-2,3-Epoxysqualene => Lanosterol

Enzyme or complex: Lanosterol synthase (LSS, UniProt P48449)